Pathway figure: Convergent pathogenic pathways in Alzheimer’s and Huntington disease: Shared targets for drug development
Paper: Convergent pathogenic pathways in Alzheimer’s and Huntington disease: Shared targets for drug development. Dagmar E. Ehrnhoefer, et al. Nat Rev Drug Discov. ;10(11):853-867. PMC3206090, F1

Caption: NMDAR receptor signalling can be triggered by glutamate released from the presynaptic neuron or through the NMDAR agonist quinolinic acid (QA), a product of tryptophan metabolic pathways in microglia. While glutamate signalling through synaptic NMDARs promotes neuronal survival, QA leads to excessive NMDAR activation and synaptic dysfunction. The levels of QA generation can be altered through inhibition of kynurenine 3-monooxygenase, an enzyme in the tryptophan metabolic pathway. An imbalance in synaptic and extrasynaptic NMDARs is seen in both HD and AD. Htt and Tau are both involved in regulating the trafficking of NR2B to the extrasynaptic membrane. NR2B-containing NMDARs are hyperphosphorylated as mHtt and Tau increase recruitment of kinases to NR2B-containing NMDARs. An increase in both the levels and phosphorylation of NR2B-containing NMDARs leads to an increased extrasynaptic NMDA current that triggers cell death through multiple pathways. Two major pathways leading to cell death in HD and AD are represented: 1) inhibition of CREB phosphorylation that inhibits pro-survival pathways and 2) increases in Ca2+ influx, leading to mitochondrial dysfunction. Therapeutic targets are highlighted in red; Drugs are highlighted in green.
